Reaction: UDP + GA1 (homo sapiens) = GA2 (homo sapiens) + UDP-alpha-D-galactose
Not balanced or not checked.
Compounds:
- UDP (MNXM1102128; chebi:58223), C9H11N2O12P2, charge -3, SMILES O=C1C=CN([C@@H]2O[C@H](COP(=O)([O-])OP(=O)([O-])[O-])[C@@H](O)[C@H]2O)C(=O)N1
- GA1 (homo sapiens) (MNXM1104126; biggM:ga1_hs), C45H79N2O23*, charge 0, SMILES [*]C(=O)N[C@@H](CO[C@@H]1O[C@H](CO)[C@@H](O[C@@H]2O[C@H](CO)[C@H](O[C@@H]3O[C@H](CO)[C@H](O)[C@H](O[C@@H]4O[C@H](CO)[C@H](O)[C@H](O)[C@H]4O)[C@H]3NC(C)=O)[C@H](O)[C@H]2O)[C@H](O)[C@H]1O)[C@H](O)/C=C/CCCCCCCCCCCCC
- GA2 (homo sapiens) (MNXM1104128; biggM:ga2_hs), C39H69N2O18*, charge 0, SMILES [*]C(=O)N[C@@H](CO[C@@H]1O[C@H](CO)[C@@H](O[C@@H]2O[C@H](CO)[C@H](O[C@@H]3O[C@H](CO)[C@H](O)[C@H](O)[C@H]3NC(C)=O)[C@H](O)[C@H]2O)[C@H](O)[C@H]1O)[C@H](O)/C=C/CCCCCCCCCCCCC
- UDP-alpha-D-galactose (MNXM1104754; chebi:66914), C15H22N2O17P2, charge -2, SMILES O=C1C=CN([C@@H]2O[C@H](COP(=O)([O-])OP(=O)([O-])O[C@H]3O[C@H](CO)[C@H](O)[C@H](O)[C@H]3O)[C@@H](O)[C@H]2O)C(=O)N1

The same reaction in each source database:
- BiGG: H+ + GA1 (homo sapiens) + UDP C9H11N2O12P2 = UDPgalactose + GA2 (homo sapiens)
- BiGG: H+ + UDP C9H11N2O12P2 + GA1 (homo sapiens) = UDPgalactose + GA2 (homo sapiens)

Names: Beta-1,3-galactosyltransferase 4; Ganglioside Galactosyltransferase

Source identifiers: BiGG B3GALT41g, BiGG HMR_0816
MetaNetX MNXR190008
